chlorendic acid
Gallus gallus, Comparative Toxicogenomics Database, MeSH C035377

Chlorendic acid results in increased expression of mRNA:
- CYP7A1, HSD3B2, MT4, UGT1A9 (PMID 24273086)

Chlorendic acid results in decreased expression of mRNA:
- HMGCR, MCL1 (PMID 24273086)
